# glutathione-dependent peroxiredoxin
EC 1.11.1.27
Class: Oxidoreductases > Acting on a peroxide as acceptor > Peroxidases
Systematic name: glutathione:hydroperoxide oxidoreductase
Also called: PRDX6 (gene name); prx3 (gene name)

Reaction
  2 glutathione + ROOH = glutathione disulfide + H2O + ROH

Reactions in KEGG
  2 Glutathione + ROOH <=> Glutathione disulfide + H2O + ROH (R12578)

Substrates
  glutathione; ROOH

Products
  glutathione disulfide; H2O; ROH

Pathways
  Glutathione metabolism (map00480)
  Metabolic pathways (map01100)

Comment
  Peroxiredoxins (Prxs) are a ubiquitous family of antioxidant proteins. They can be divided into three classes: typical 2-Cys, atypical 2-Cys and 1-Cys peroxiredoxins [1]. The peroxidase reaction comprises two steps centred around a redox-active cysteine called the peroxidatic cysteine. All three peroxiredoxin classes have the first step in common, in which the peroxidatic cysteine attacks the peroxide substrate and is oxidized to S-hydroxycysteine (a sulfenic acid) (see {single/111115a::mechanism}). The second step of the peroxidase reaction, the regeneration of cysteine from S-hydroxycysteine, distinguishes the three peroxiredoxin classes. For typical 2-Cys Prxs, in the second step, the peroxidatic S-hydroxycysteine from one subunit is attacked by the 'resolving' cysteine located in the C-terminus of the second subunit, to form an intersubunit disulfide bond, which is then reduced by one of several cell-specific thiol-containing reductants completing the catalytic cycle. In the atypical 2-Cys Prxs, both the peroxidatic cysteine and its resolving cysteine are in the same polypeptide, so their reaction forms an intrachain disulfide bond. The 1-Cys Prxs conserve only the peroxidatic cysteine, so its regeneration involves direct interaction with a reductant molecule. Glutathione-dependent peroxiredoxins have been reported from bacteria and animals, and appear to be 1-Cys enzymes. The mechanism for the mammalian PRDX6 enzyme involves heterodimerization of the enzyme with pi-glutathione S-transferase, followed by glutathionylation of the oxidized cysteine residue. Subsequent dissociation of the heterodimer yields glutathionylated peroxiredoxin, which is restored to the active form via spontaneous reduction by a second glutathione molecule.

Orthologs
  glutaredoxin/glutathione-dependent peroxiredoxin (PRX1, K24137): budding yeast PRX1
  glutathione-dependent peroxiredoxin (pgdX, K24136)
  peroxiredoxin 6 (PRDX6, K11188): human PRDX6; Arabidopsis PER1
  glutaredoxin/glutathione-dependent peroxiredoxin (prx3, K24138)

History
  EC 1.11.1.27 created 1983 as EC 1.11.1.15, part transferred 2020 to EC 1.11.1.27

References
  Wood ZA et al. Structure, mechanism and regulation of peroxiredoxins. Trends Biochem Sci 28:32-40 (2003) PMID:12517450
  Pauwels F et al. Purification and characterization of a chimeric enzyme from Haemophilus influenzae Rd that exhibits glutathione-dependent peroxidase activity. J Biol Chem 278:16658-66 (2003) PMID:12606554
  Manevich Y et al. Activation of the antioxidant enzyme 1-CYS peroxiredoxin requires glutathionylation mediated by heterodimerization with pi GST. Proc Natl Acad Sci U S A 101:3780-5 (2004) PMID:15004285
  Greetham D and Grant CM. Antioxidant activity of the yeast mitochondrial one-Cys peroxiredoxin is dependent on thioredoxin reductase and glutathione in vivo. Mol Cell Biol 29:3229-40 (2009) PMID:19332553
  Lim JG et al. Characterization of the Vibrio vulnificus 1-Cys peroxiredoxin Prx3 and regulation of its expression by the Fe-S cluster regulator IscR in response to oxidative stress and iron starvation. J Biol Chem 289:36263-74 (2014) PMID:25398878
